# TBX18 (T-box transcription factor 18)

Organism: Homo sapiens
Source: CollecTRI2
Regulator class: DNA-binding transcription factor
Content: signed links from curated resources and from text mining of abstracts (ExTRI2); counts in brackets are statements of an increase or a decrease

Activated targets (20):
- PIEZO1 (piezo type mechanosensitive ion channel component 1 (Er blood group)): ExTRI2; PMID 36006872
- HCN2 (hyperpolarization activated cyclic nucleotide gated potassium and sodium channel 2): ExTRI2; PMID 30259525
- ENPP2 (ectonucleotide pyrophosphatase/phosphodiesterase 2): ExTRI2; PMID 23677168
- GATA4 (GATA binding protein 4): ExTRI2; PMID 30906456
- SHOX2 (SHOX homeobox 2): ExTRI2 (2 up, 0 down); PMID 31633376, 28382491
- TRPM7 (transient receptor potential cation channel subfamily M member 7): ExTRI2; PMID 36006872
- CHN1 (chimerin 1): ExTRI2 (2 up, 0 down); PMID 37399907
- THOC2 (THO complex subunit 2): ExTRI2; PMID 36006872
- CTNNB1 (catenin beta 1): ExTRI2; PMID 24000064
- WT1 (WT1 transcription factor): ExTRI2; PMID 36960826, 28794400
- SMAD4 (SMAD family member 4): ExTRI2; PMID 29735531
- TBX3 (T-box transcription factor 3): ExTRI2; PMID 28382491
- SMO (smoothened, frizzled class receptor): ExTRI2; PMID 24000064
- SNAI1 (snail family transcriptional repressor 1): ExTRI2 (2 up, 0 down); PMID 27456656, 23469079
- RHOA (ras homolog family member A): ExTRI2 (2 up, 0 down); PMID 37399907
- GJC3 (gap junction protein gamma 3): ExTRI2; PMID 31678351
- HCN4 (hyperpolarization activated cyclic nucleotide gated potassium channel 4): ExTRI2 (4 up, 1 down); PMID 27632938, 30906456, 31633376, 30677516, 36006872
- GJC1 (gap junction protein gamma 1): ExTRI2 (2 up, 1 down); PMID 36006872, 34882885, 21205823
- SNAI2 (snail family transcriptional repressor 2): ExTRI2, NTNU Curated (3 up, 0 down); PMID 23469079
- CNGA1 (cyclic nucleotide gated channel subunit alpha 1): ExTRI2; PMID 30259525

Repressed targets (6):
- DLL1 (delta like canonical Notch ligand 1): GEREDB; PMID 17584735
- FGFR2 (fibroblast growth factor receptor 2): ExTRI2; PMID 26141512
- GJA1 (gap junction protein alpha 1): ExTRI2, NTNU Curated (1 up, 9 down); PMID 21205823, 29207072, 31633376, 30677516
- GJA5 (gap junction protein alpha 5): ExTRI2; PMID 21205823
- HES7 (hes family bHLH transcription factor 7): ExTRI2; PMID 29895619
- PITX2 (paired like homeodomain 2): ExTRI2; PMID 27180262

Targets with no sign in the literature, given a positive sign by the database's default rules (6):
- VEGFA (vascular endothelial growth factor A): ExTRI2; PMID 24016759
- ENG (endoglin): ExTRI2; PMID 24016759
- ANGPT1 (angiopoietin 1): ExTRI2; PMID 24016759
- TNNI3 (troponin I3, cardiac type): ExTRI2; PMID 29207072
- SOX9 (SRY-box transcription factor 9): ExTRI2; PMID 20881014
- NKX2-5 (NK2 homeobox 5): ExTRI2; PMID 30906456
